MNXR130064: carbonyl reductase (NADPH)

Reaction: nonan-1-ol (MNXM19926) + NADP(+) (MNXM5) = nonanal (MNXM19927) + H(+) (MNXM1) + NADPH (MNXM738702)
Mass and charge balanced.
EC numbers: 1.1.1.184 (carbonyl reductase (NADPH)); 1.1.1.21 (aldose reductase)

The same reaction in each source database:
- Rhea 58380: nonan-1-ol + NADP(+) = nonanal + NADPH + H(+)
- SABIO-RK 10812: H+ + NADPH + Nonanal = NADP+ + 1-Nonanol
